sorbitan monooleate
Homo sapiens, Comparative Toxicogenomics Database, MeSH C018665

Interactions in context:
- sorbitan monooleate binds to and results in increased activity of PPARG protein (PMID 27131391)
- sorbitan monooleate binds to and results in increased activity of RXRA protein (PMID 27131391)
